Magnoflorine
KEGG compound C09581
Also called: (S)-Magnoflorine

Properties:
Formula: C20H24NO4
Exact mass: 342.1705
Mol weight: 342.41

Reactions:
(S)-Corytuberine + S-Adenosyl-L-methionine <=> Magnoflorine + S-Adenosyl-L-homocysteine (R08791, EC 2.1.1.337)

Pathways:
Isoquinoline alkaloid biosynthesis (map00950)
Biosynthesis of secondary metabolites (map01110)

Classification:
Phytochemical compounds > Alkaloids > Alkaloids derived from tyrosine > Isoquinoline alkaloids

Cross-references:
CAS: 2141-09-5
PubChem: 11772
ChEBI: 6641
KNApSAcK: C00001885
J-GLOBAL: J9.488I
